GDP-L-fucose + G00103 <=> GDP + G00104
KEGG reaction R05904

[Equation]
GDP-L-fucose + G00103 <=> GDP + G00104

[Pathways]
  Glycosphingolipid biosynthesis - globo and isoglobo series (map00603)

[Enzymes]
  4-galactosyl-N-acetylglucosaminide 3-alpha-L-fucosyltransferase (EC 2.4.1.152)

[Orthologs]
  4-galactosyl-N-acetylglucosaminide 3-alpha-L-fucosyltransferase (FUT9, K03663): human FUT9
